Glycan: (GlcNAc)1 (LRha)3 (*)2
KEGG glycan G11840

[Properties]
- Composition: (GlcNAc)1 (LRha)3 (*)2

[Cross-references]
- GlyTouCan: G59406YU
- JCGGDB: JCGG-STR026899

[References]
- Oxley D and Wilkinson SG. Structure of a neutral polymer isolated from the lipopolysaccharide of the reference strain for Serratia marcescens serogroup O18. Carbohydr Res 195:111-5 (1989) PMID:2699830
